V2-19: pathway-derived functional interactions
Reactome functional interaction network. Organism: Homo sapiens.

- V2-19 acts on [catalysis, same complex, shared input] VAV1, VAV2, VAV3.
- V2-19 acts on [catalysis] BTK, C2, C4A, C4B, GAB2, GRAP2, GRB2, ITK, LAT, LAT2, LCP2, PRKCQ, RAC1, SHC1, SOS1, TEC.
- V2-19 acts on and is acted on by [activation, catalysis, same complex, shared input] C1QA, C1QB, C1QC.
- V2-19 acts on and is acted on by [catalysis, same complex, shared input] CD247, CD3G, FCGR1A, FCGR2A, FCGR3A, IGHG1, IGHG2, IGHG3, IGHG4, IGHV, IGHV1-2, IGHV1-46, IGHV1-69, IGHV2-5, IGHV2-70, IGHV3-11, IGHV3-13, IGHV3-23, IGHV3-30, IGHV3-33, IGHV3-48, IGHV3-53, IGHV3-7, IGHV3-9, IGHV4-34, IGHV4-39, IGHV4-59, IGHV7-81, IGLC1, IGLC2, IGLC3, IGLC6, IGLC7, PLCG1, PLCG2, SYK.
- V2-19 acts on and is acted on by [catalysis, shared input] IGKC, IGKV1-12, IGKV1-16, IGKV1-17, IGKV1-33, IGKV1-39, IGKV1-5, IGKV1D-12, IGKV1D-16, IGKV2-29, IGKV2-30, IGKV2D-28, IGKV2D-30, IGKV2D-40, IGKV3-11, IGKV3-15, IGKV3-20, IGKV3D-20, IGKV4-1, IGKV5-2, IGLV, IGLV1-40, IGLV1-44, IGLV1-47, IGLV1-51, IGLV2-11, IGLV2-14, IGLV2-23, IGLV2-8, IGLV3-1, IGLV3-19, IGLV3-21, IGLV3-25, IGLV3-27, IGLV6-57, IGLV7-43, V1-11, V1-13, V1-16, V1-20, V1-3, V1-5, V1-7, V1-9, V2-11, V2-15, V2-17, V2-8, V3-2, V3-3, V3-4, V4-1, V4-2, V4-6, V5-1, V5-4, V5-6.
- V2-19 is acted on by [activation] CRP.
- V2-19 is acted on by [catalysis, same complex] LYN.
- V2-19 is acted on by [catalysis] FGR, FYN, HCK, SRC, YES1.
- V2-19 is functionally linked, without direction, to [same complex, shared input] CRK, DOCK1, ELMO1, ELMO2, FCAMR, FCER1A, FCER1G, FCGR2B, MS4A2, PIK3CA, PIK3CB, PIK3R1, PIK3R2, SERPING1.
- V2-19 is functionally linked, without direction, to [same complex] AMBP, C1R, C1S, IGHA1, IGHA2, IGHE, JCHAIN.
- V2-19 is functionally linked, without direction, to [shared input] ACTR2, ACTR3, ARPC1A, ARPC1B, ARPC2, ARPC3, ARPC4, ARPC5, MYH2, MYO1C.